Arsa (MGI:MGI:88077)
GO-CAM causal activity model. Organism: Mus musculus.

Annotated activities:
- Arsa acts causally upstream of or within binding of sperm to zona pellucida [PMID 12080020]
- Arsa has sulfuric ester hydrolase activity [PMID 15962010]
Other statements:
- Arsa (located in membrane) [PMID 12080020]
- Arsa (located in plasma membrane) [PMID 12080020]